OAS1 (Homo sapiens): relations recorded in Comparative Toxicogenomics Database
Gene-to-gene relations here were derived automatically, often by joining two papers through a shared chemical. They need not mean that one gene acts on the other.

OAS1 catalyses a step that follows the step catalysed by ABL1 [PMID 15732009, 33070465]; ACSL5 [PMID 15732009, 32347412]; BIRC5 [PMID 15732009, 32497533]; CPT2 [PMID 15732009]; CSF2 [PMID 15732009, 32347412]; F2 [PMID 15342215, 15732009]; FAM66C [PMID 15732009, 34418280]; FASN [PMID 15732009, 26670611]; INS [PMID 15732009, 26739624]; KCND2 [PMID 15732009, 34418280]; KHK [PMID 15732009, 19158351]; MFN2 [PMID 15732009, 24898700]; MIR23B [PMID 15732009, 34418280]; MT-CO3 [PMID 15732009, 17428446]; MYH7 [PMID 15732009, 29741611]; PARP1 [PMID 15732009, 21767558]; PPARG [PMID 15732009, 26670611]; SLC25A14 [PMID 15732009, 20600837]; SLC2A4 [PMID 15732009, 34904774]; SLC46A1 [PMID 15732009, 21879757]; SNCA [PMID 15732009, 24989254]; TGFB1 [PMID 15732009, 35366062]; TNF [PMID 15732009, 24898700]; TP53 [PMID 15732009, 21042727, 33070465]; UCP1 [PMID 15732009, 26670611].
OAS1 catalyses a step that follows the step catalysed by VDAC1 [PMID 3753689, 15732009, 22858589].
OAS1 changes the state of RNASEL [PMID 15732009, 24651439, 26055709].
OAS1 controls consumption of ATP [PMID 15732009].
OAS1 has its expression controlled by IFNA1 [PMID 20370541]; IFNA13 [PMID 20370541]; IRF7 [PMID 31154625]; PPARG [PMID 16197558]; RNASEL [PMID 24651439]; TGFB1 [PMID 21768398, 30165855].
OAS1 has its state changed by AQP7 [PMID 11972053, 32406909]; AQP9 [PMID 11972053, 19341753, 32406909]; AS3MT [PMID 28537708, 32406909]; CTSL [PMID 23968587, 32406909]; GSTO1 [PMID 16930657, 32406909]; PNP [PMID 12928150, 19248796, 32406909]; SLCO1B1 [PMID 16479312, 32406909].
OAS1 is affected by (-)-epigallocatechin 3-gallate [PMID 22079256]; 1-nitropyrene [PMID 19041380]; 17beta-estradiol [PMID 19619570, 21185374, 30165855]; 2,2',4,4'-Tetrabromodiphenyl ether [PMID 23146750]; 2,3,7,8-tetrachlorodibenzodioxine [PMID 19619570, 20106945, 21632981]; 3,3',5,5'-tetrabromobisphenol A [PMID 36126549]; 3-Nitrobenzanthrone [PMID 34036453]; 4,4'-sulfonyldiphenol [PMID 27685785]; 6alpha-methylprednisolone [PMID 19192274]; Arsenic [PMID 32525701]; BKM120 [PMID 36139627]; Lactic Acid [PMID 30851411]; N(alpha)-methyl-L-tryptophan [PMID 31054353]; Nicotine [PMID 23825647, 31154625]; S-(1,2-dichlorovinyl)-L-cysteine [PMID 35811015]; acetylsalicylic acid [PMID 14976132]; aflatoxin [PMID 34561900]; aldehyde [PMID 25014914]; all-trans-retinoic acid [PMID 15498508, 16054129, 16647867, 33167477]; aristolochic acid A [PMID 33212167]; arsenite(3-) [PMID 32406909]; azathioprine [PMID 19192274]; benzo[a]pyrene [PMID 19152381, 21632981, 22178795, 22316170, 27901495, 30453624]; beta-naphthoflavone [PMID 32858204]; bisphenol A [PMID 31601247, 36126549].
OAS1 is affected by butanal [PMID 26079696]; cadmium atom [PMID 21120746]; calcitriol [PMID 21592394]; ciglitazone [PMID 16197558]; cisplatin [PMID 21151649, 27392435]; cobalt dichloride [PMID 19376846]; copper(II) sulfate [PMID 19549813]; crocidolite asbestos [PMID 25351596]; cyclosporin A [PMID 22147139, 25562108, 27989131, 33631201]; dexamethasone [PMID 31209803]; diclofenac [PMID 19192274]; dimethylarsinous acid [PMID 20886546]; doxorubicin [PMID 29803840]; formaldehyde [PMID 28937961]; hydroquinone [PMID 31256213]; isotretinoin [PMID 20436886]; leflunomide [PMID 28988120]; lipopolysaccharide [PMID 27385120, 28070326, 35811015]; methotrexate [PMID 19192274]; nickel atom [PMID 23195993, 24768652, 25583101]; niclosamide [PMID 36318118]; paracetamol [PMID 21420995]; pentanal [PMID 26079696]; perfluorooctanoic acid [PMID 37738295]; poly(I:C) [PMID 17669408, 22240577, 26055709, 26418342, 31154625].
OAS1 is affected by potassium chromate [PMID 22079256]; prednisolone [PMID 19192274]; progesterone [PMID 19690047, 21768398]; propanal [PMID 26079696]; quercetin [PMID 21632981]; ribavirin [PMID 9722937]; rigosertib [PMID 22351695]; silicon dioxide [PMID 22300531, 25351596]; sodium aurothiomalate [PMID 19192274]; sotorasib [PMID 36139627]; succimer [PMID 26378955]; tamibarotene [PMID 15498508]; tamoxifen [PMID 19155303]; temozolomide [PMID 31758290]; tert-butyl hydroperoxide [PMID 15336504]; testosterone [PMID 21592394, 33359661]; tofacitinib [PMID 25487280]; trametinib [PMID 36139627]; valproic acid [PMID 29154799]; zidovudine [PMID 20370541].
OAS1 is in a complex with G3BP1.